2,6-Dimethylnaphthalene
KEGG compound C14330

Properties:
- Formula: C12H12
- Exact mass: 156.0939
- Mol weight: 156.2237

Cross-references:
- CAS: 581-42-0
- PubChem: 17395330
- ChEBI: 34251
- NIKKAJI: J45.113D
